Molecular mechanisms of androgen action
Androgen therapy and atherosclerotic cardiovascular disease. K-CY McGrath, et al. Vasc Health Risk Manag. 2008 Feb;4(1):11-21. PMC2464747, Figure 1

Molecular mechanisms of androgen action. (1) Androgens mediate gene transcription via binding to the classical cytosolic AR in the genomic pathway; (2) Androgens mediate rapid effects through a novel membrane receptor; (3) Androgens interact with the classical cytosolic AR associated with the plasma membrane; (4) Androgens act through a multi-protein complex associated with the plasma membrane.Abbreviations: AR: androgen receptor; hsps: heat shock proteins; ARE: androgen response element; mRNA: messenger RNA; mAR:putative membrane AR; cAMP: cyclic adenosine monophosphate; PKA: protein kinase A; ATP: adenosine triphosphate; CREB:cAMP response element binding protein; pCREB: phosphorylated CREB; PLC:phospholipase C; PIP2: phosphatidyl inositol bisphosphate; DAG: diacylglycerol; IP3: inositol 3-phosphate; PKC: protein kinase C; ER: endoplasmic reticulum; SH2: Src homology domain; TK: tyrosine kinases; MEK: mitogen activated protein kinase-extracellular signal regulated kinase; ERK: extracellular signal regulated kinase; MAPK: mitogen-activated protein kinase.
